Triml2 (MGI:MGI:3642989)
GO-CAM causal activity model. Organism: Mus musculus.

Annotated activities:
- Triml2 acts causally upstream of or within obsolete response to organic substance [direct assay: PMID 18400104]
- Triml2 acts causally upstream of or within response to retinoic acid (occurs in stem cell; occurs in embryo) [direct assay: PMID 18400104]